A biochemical reaction

[Equation]
Valienone + ATP <=> Valienone 7-phosphate + ADP

[Compounds]
ATP (C00002, C10H16N5O13P3)
ADP (C00008, C10H15N5O10P2)
Valienone (C17696, C7H10O5)
Valienone 7-phosphate (C17697, C7H11O8P)

[Substrate-product pairs]
Valienone / Valienone 7-phosphate (RC00017)

[Pathways]
Acarbose and validamycin biosynthesis (map00525)
Metabolic pathways (map01100)
Biosynthesis of secondary metabolites (map01110)

[Modules]
Validamycin A biosynthesis, sedoheptulopyranose-7P => validamycin A (M00815)

The reaction described above: ATP:valienone 7-phosphotransferase
KEGG reaction R11234

[Enzymes]
C7-cyclitol 7-kinase (EC 2.7.1.214)

[Orthologs]
C7-cyclitol 7-kinase (valC, K20433)

[Cross-references]
RHEA: 49423
